Protein: MITF (melanocyte inducing transcription factor)
Species: Homo sapiens
Database: PhosphoSitePlus regulatory sites
Protein type: DNA-binding; Oncoprotein; Transcription factor
UniProt: O75030

Modified sites with a known effect (15):
- S73 phosphorylation: PGSSAPNsPMAMLTL | domain MITF_TFEB_C_3_N | function: activity, induced; protein degradation; protein stabilization; ubiquitination; intracellular localization | process: cell cycle regulation; transcription, induced; transcription, altered | note: enhances cell survival | PMID 10673502; 16162175; 20701798; 21749389; 37786677
- S180 phosphorylation: PGSSAPNsPMAMLTL | domain MITF_TFEB_C_3_N | function: protein degradation; ubiquitination | process: carcinogenesis, induced; cell motility, induced; cell growth, induced | PMID 10694430; 36268034
- K182 sumoylation: PANLPNIkRELTACI | process: transcription, inhibited | PMID 15507434
- K206 acetylation: LAKERQKkDNHNLIE | function: molecular association, regulation | process: cell differentiation, inhibited | other binding: DNA (disrupted) | PMID 37770430
- S298 phosphorylation: QARAHGLsLIPSTGL | domain DUF3371 | function: activity, induced | process: transcription, altered | PMID 10587587
- K308 ubiquitylation: SEARALAkERQKKDN | function: protein degradation; molecular association, regulation | process: autophagy, induced | protein binding: SQSTM1 (induced) | PMID 35092699
- K316 sumoylation: DLVNRIIkQEPVLEN | domain DUF3371 | function: protein stabilization; intracellular localization | process: transcription, inhibited | PMID 15507434; 37786677
- Y360 phosphorylation: ILKASVDyIRKLQRE | domain HLH | function: protein degradation; molecular association, regulation | process: autophagy, induced | protein binding: SQSTM1 (induced) | PMID 35092699
- K372 ubiquitylation: QREQQRAkELENRQK | function: protein degradation; molecular association, regulation | process: autophagy, induced | protein binding: SQSTM1 (induced) | PMID 35092699
- S397 phosphorylation: DPLLSSVsPGASKTS | domain DUF3371 | function: protein degradation | PMID 25605940
- S401 phosphorylation: SSVSPGAsKTSSRRS | domain DUF3371 | function: protein degradation | PMID 25605940
- S405 phosphorylation: PGASKTSsRRSSMSM | domain DUF3371 | function: protein degradation | PMID 25605940
- S409 phosphorylation: KTSSRRSsMSMEETE | domain DUF3371 | function: activity, induced; protein degradation; protein stabilization; intracellular localization | process: transcription, induced | note: An MITF double mutant in which S73 and S409 are converted to alanines is both extremely stable and transcriptionally inactive.;  therefore the 316-419 domain of MITF significantly reduces the stability of MITF ; mutants K316R and S409A  increase nuclear localization and reduce MITF stability;  unphosphorylated S73 MITF protein was degraded faster than the phosphorylated pS73 form;  crosstalk between the K316 SUMOylation and S409 phosphorylation sites across monomers explain effects on nuclear localization and stability | PMID 10673502; 21749389; 37786677
- S432 phosphorylation: EPVLENCsQDLLQHH | function: protein degradation; protein stabilization; molecular association, regulation; intracellular localization; phosphorylation | process: cell growth, induced; DNA repair, altered; transcription, inhibited | protein binding: NBS1 (induced) | note: Induces stabilization in DNA damage site, induces degradation in other rest of the nucleus;  regulates MRE11 and phospho H2AX | PMID 38316520
- S516 phosphorylation: KTSSRRSsMSMEETE | domain DUF3371 | function: protein degradation; molecular association, regulation; intracellular localization | process: cell growth, inhibited; transcription, induced; transcription, inhibited | protein binding: ID4 (induced); 53BP1 (induced) | note: induces p21Cip1 expression; reduces TYR expression; cell proliferation arrest and senescence | PMID 27702651
